A KEGG ortholog group

Functional classification
  KEGG Orthology (KO) > Brite Hierarchies > Protein families: metabolism > Cytochrome P450
  Cytochrome P450 > Cytochrome P450, animal type > CYP2 family

This ortholog is cytochrome P450 family 2 subfamily G1.
KEGG ortholog K07417
Symbol: CYP2G1

Genes in model organisms
  Mus musculus (house mouse): Cyp2g1
  Rattus norvegicus (rat): Cyp2g1

References
  Nef P et al. Olfactory-specific cytochrome P-450. cDNA cloning of a novel neuroepithelial enzyme possibly involved in chemoreception. J Biol Chem 264:6780-5 (1989) PMID:2708343
